Action and structure of HER3
Roles of Her3 in carcinogenesis and advances in Her3-targeted cancer therapy. Chunyi Liu, et al. Discov Oncol. 2026 Dec;17(NA). PMC13129100, F1

Mechanism of action and structure of HER3. A This graph illustrates the dimerization interactions between HER3 and HER2/ EGFR, highlighting the biological significance of HER3 in both its functionally active and inactive states. In its functional state, HER3 heterodimerizes with other family members to transduce downstream signals through adaptor molecules. Notably, when the ligand NRG is present, the interaction of HER2 and HER3 results in the AKT pathway's activation, thereby promoting cell survival and proliferation. B Structure of HER3 Receptor. HER3 possesses an extracellular region consisting of four domains responsible for ligand binding and dimerization. Its intracellular kinase domain is catalytically inactive, while the C-terminal tail contains multiple tyrosine phosphorylation sites that serve as docking motifs for downstream signaling adaptors

Text mining of the figure suggests these Homo sapiens genes: NRG1, EGFR, MTOR
